TRNA-queuosine biosynthesis in Staphylococcus aureus (strain USA300 / TCH1516)

Class: tRNA modification

Member: S-adenosylmethionine:tRNA ribosyltransferase-isomerase, gene queA (USA300HOU_1639), UniProt A8Z2G8, EC 2.4.99.17
  7-aminomethyl-7-carbaguanosine(34) in tRNA + S-adenosyl-L-methionine = epoxyqueuosine(34) in tRNA + adenine + L-methionine + 2 H(+) [RHEA:32155]
  Location: Cytoplasm
  Function: Transfers and isomerizes the ribose moiety from AdoMet to the 7-aminomethyl group of 7-deazaguanine (preQ1-tRNA) to give epoxyqueuosine (oQ-tRNA).
  Evidence for the pathway: by sequence model
Member: NADPH-dependent 7-cyano-7-deazaguanine reductase, gene queF (USA300HOU_0752), UniProt A8Z000, EC 1.7.1.13
  7-aminomethyl-7-carbaguanine + 2 NADP(+) = 7-cyano-7-carbaguanine + 2 NADPH + 3 H(+) [RHEA:13409]
  Location: Cytoplasm
  Evidence for the pathway: by sequence model
Member: Queuine tRNA-ribosyltransferase, gene tgt (USA300HOU_1638), UniProt A8Z2G7, EC 2.4.2.29
  7-aminomethyl-7-carbaguanine + guanosine(34) in tRNA = 7-aminomethyl-7-carbaguanosine(34) in tRNA + guanine [RHEA:24104]
  Cofactors: Zn(2+)
  Evidence for the pathway: by sequence model
